Model of TRD: The t haplotype encodes several Distorters (only two are shown), which are expressed in all sperm cells derived from a t/+ male and act on two opposing Rho signaling pathways regulating Smok1
The t-complex-encoded guanine nucleotide exchange factor Fgd2 reveals that two opposing signaling pathways promote transmission ratio distortion in the mouse. Hermann Bauer, et al. Genes Dev. 2007 Jan 15;21(2):143-147. PMC1770897, F4

Model of TRD: The t haplotype encodes several Distorters (only two are shown), which are expressed in all sperm cells derived from a t/+ male and act on two opposing Rho signaling pathways regulating Smok1. Smok1 is thought to be involved in sperm motility control. Tagap1Tcd1a and Fgd2Tcd2 represent hypermorphic alleles expressing strongly elevated gene activity as compared with the wild type. Enhanced down-regulation of the inhibitory pathway by Tagap1 and stronger up-regulation of the activating pathway by Fgd2 additively induce hyperactivation of Smok1 in all sperm, resulting in abnormal flagellar function and low fertilization probability. This harmful effect of the Distorters is rescued by the dominant-negative action of Tcr, which is restricted to t sperm, giving the latter an advantage in fertilizing the egg cells. Neither the Rho switch molecules nor their target effector proteins (X, Y) are known. Arrows symbolize activation, bars represent inhibition, green arrow indicates normal signaling, and purple arrow indicates impaired signaling.

Text mining of the figure suggests these Mus musculus genes: Smok1, Tagap1, Fgd2, Rho
